Pathway: pentose and glucuronate interconversion
Organism: Salmonella paratyphi C (strain RKS4594)

Class: Carbohydrate metabolism

Member: Uronate isomerase, gene uxaC (SPC_3205), UniProt C0PYB6, EC 5.3.1.12
  D-glucuronate = D-fructuronate [RHEA:13049]
  aldehydo-D-galacturonate = keto-D-tagaturonate [RHEA:27702]
  Evidence for the pathway: by sequence model
Member: Mannonate dehydratase, gene uxuA (SPC_3203), UniProt C0PYB4, EC 4.2.1.8
  D-mannonate = 2-dehydro-3-deoxy-D-gluconate + H2O [RHEA:20097]
  Cofactors: Fe(2+), Mn(2+)
  Evidence for the pathway: by sequence model
